Organism: Rhodococcus jostii (strain RHA1)

Sub-pathway: L-ectoine from L-aspartate 4-semialdehyde
Step 3 of 3: L-ectoine synthase, gene ectC (RHA1_ro01307), UniProt Q0SH55, EC 4.2.1.108
  (2S)-4-acetamido-2-aminobutanoate = L-ectoine + H2O [RHEA:17281]
  Function: Catalyzes the circularization of gamma-N-acetyl-alpha,gamma-diaminobutyric acid (ADABA) to ectoine (1,4,5,6-tetrahydro-2-methyl-4-pyrimidine carboxylic acid), which is an excellent osmoprotectant.
  Evidence for the pathway: by sequence model

Pathway: ectoine biosynthesis (amine and polyamine biosynthesis) in Rhodococcus jostii (strain RHA1).
